Rethinking photosensitization in therapy and sun protection
Rethinking photosensitization in therapy and sun protection. Erick L. Bastos, et al. Chem Sci. 2026 May 14;17(26). PMC13232635, F6

Photosensitization and the eustress-distress transition. At low oxidant flux (left), H2O2 activates Nrf2-mediated cytoprotective signaling, and NAD(P)H from the pentose phosphate pathway sustains the Trx–Prdx and GSH antioxidant systems (eustress). The central catalytic cycle shows how a single Type I turnover of an absorber (A) simultaneously generates superoxide and consumes NAD(P)H. The triplet-excited absorber (3A*) oxidizes NAD(P)H by using one electron, producing a semireduced absorber (A˙−) and NAD(P)˙ that may reduce oxygen to produce O2˙−.148 In this scenario, each turnover produces up to two superoxide equivalents while consuming one NAD(P)H. When downstream radicals initiate self-propagating lipid peroxidation chains (PI/PCI behavior), oxidant production is amplified beyond the stoichiometric capacity of the absorber. Concurrently, catalytic NAD(P)H consumption (PC/PCI behavior) starves the Trx–Prdx and GSH systems of reducing equivalents. This combination of amplified oxidant production and weakened antioxidant defense pushes the cell across the eustress-distress threshold into membrane peroxidation, NF-κB-driven inflammation, and organelle damage (right)
